Squalene biosynthetic pathways and production strategies
Engineering Strategies in Microorganisms for the Enhanced Production of Squalene: Advances, Challenges and Opportunities. Nisarg Gohil, et al. Front Bioeng Biotechnol. 2019;7:50. PMC6439483, Figure 2

Squalene biosynthetic pathways and production strategies. (A) Squalene biosynthesis via MVA pathway in yeast, fungi, and algae. The engineering strategies for enhanced squalene production are as follows: overexpression of HMGR (Polakowski et al., ; Tokuhiro et al., ; Mantzouridou and Tsimidou, ; Dai et al., , ; Zhuang and Chappell, ; Rasool et al., ,; Kwak et al., ; Paramasivan and Mutturi, ; Han et al., ; Huang et al., ; Wei et al., ) and SQS (Dai et al., ; Zhuang and Chappell, ; Rasool et al., ,), downregulation of SQE (Garaiová et al., ; Hull et al., ; Zhuang and Chappell, ; Rasool et al., ,; Han et al., ) in yeast; downregulation of SQE in algae (Kajikawa et al., ). (B) Squalene biosynthesis via MEP pathway in bacteria. The engineering strategies for the enhanced squalene production are as follows: overexpression of DXS (Ghimire et al., ), IDI (Ghimire et al., ; Katabami et al., ) and FPS (Katabami et al., ), introduction of heterologous squalene producing enzyme(s) (Ghimire et al., ; Furubayashi et al., ; Katabami et al., ; Pan et al., ) in E. coli; overexpression of DXS and IDI, and the introduction of FPS into Synechococcus elongatus (Choi et al., ); deletion of SHC in Synechocystis (Englund et al., ) and Rhodopseudomonas palustris (Xu et al., ). MVA, mevalonate; MEP, 2-C-methyl-d-erythritol 4-phosphate; AACT, acetoacetyl-CoA thiolase; HMGS, 3-hydroxy-3-methylglutaryl-CoA synthase; HMGR, HMG-CoA reductase; DMAPP, dimethylallyl diphosphate; IDI, isopentenyl diphosphate isomerase; IPP, isopentenyl pyrophosphate; FPS, farnesyl pyrophosphate synthase; GPP, geranyl diphosphate; FPP, farnesyl pyrophosphate; SQS, squalene synthase; SQE, squalene epoxidase; GA3P,glyceraldehyde-3-phosphate; DXP, 1-deoxy-D-xylulose-5-phosphate; DXS, DXP synthase; DXR, DXP reductoisomerase; DLR, DXR-like enzyme; HMBPP, 4-hydroxy-3-methyl-but-2-enylpyrophosphate; IspH,IPP/DMAPP synthase; SHC, squalene hopene cyclase.
